Type: protein
Organism: Homo sapiens

Targets:
- [this protein] up-regulates the activity of BECN1 by phosphorylation at Ser90. PMID 25693418
- [this protein] down-regulates the activity of RCSD1 by phosphorylation at Ser244, Ser179. PMID 15850461
- [this protein] acts, with unknown effect, on EEF2K by phosphorylation at Ser377. PMID 12171600
- [this protein] acts, with unknown effect, on HSPB1 by phosphorylation at Ser78, Ser15, Ser82. PMID 8774846

Regulator: MAPKAPK3
Identifier: Q16644
Protein name: MAP kinase-activated protein kinase 3